EBF3: innate immunity interactions
Curated in InnateDB. Organism: Homo sapiens.

CDKN1A interacts with EBF3 (transcriptional regulation; CDKN1A dna). chromatin immunoprecipitation assay, head and neck squamous cell carcinoma cell line, PMID 19934318